MNXR159797: 3-Nonaprenyl-4-hydroxy-5-methoxybenzoate decarboxylation

Reaction: 2-nonaprenyl-6-methoxyphenol (MNXM1091721) + CO2 (MNXM13) = 3-nonaprenyl-4-hydroxy-5-methoxybenzoate (MNXM1093353)
Not balanced or not checked.
Compounds:
- 2-nonaprenyl-6-methoxyphenol (MNXM1091721; biggM:2np6mep)
- CO2 (MNXM13; chebi:16526), CO2, charge 0, SMILES O=C=O
- 3-nonaprenyl-4-hydroxy-5-methoxybenzoate (MNXM1093353; biggM:me3dhnpdh)

The same reaction in each source database:
- BiGG NPHMBDC_m (3-Nonaprenyl-4-hydroxy-5-methoxybenzoate decarboxylation): CO2 CO2 + 2-nonaprenyl-6-methoxyphenol = H+ + 3-nonaprenyl-4-hydroxy-5-methoxybenzoate
